oxt (ZFIN:ZDB-GENE-030407-1)
Organism: Danio rerio
Type: Gene Ontology causal activity model

Annotated activities:
- oxt acts causally upstream of or within monoatomic ion homeostasis [mutant phenotype: PMID 21104292]